EIF4E1B
Organism: Homo sapiens
Identifier: A6NMX2
Protein name: Eukaryotic translation initiation factor 4E type 1B

Regulation collected from pathway and interaction resources:
1. EIF4EBP1 (Eukaryotic translation initiation factor 4E-binding protein 1) inhibits EIF4E1B [HINT, HuRI, IntAct, Wang; PMID 33961781, 32296183]
2. Signalling regulators without a cited paper, each activates EIF4E1B: MKNK1, MKNK2 [Wang]

Intercellular roles and location: intracellular